Agmatinase, mitochondrial (gene AGMAT, UniProt Q9BSE5, HMDBP02696, locus 1p36.21); also called AUH, Agmatine ureohydrolase

Organism: Homo sapiens
EC: 3.5.3.-, 3.5.3.1, 3.5.3.7, 3.5.3.17
Location: Mitochondrion
General function: Involved in agmatinase activity
Domains: Arginase (PF00491)

Reactions
reaction R01157 (experimental data)

Associated metabolites
Putrescine; Agmatine; Manganese; Urea; Guanidine; Water; Spermine; Spermidine; Norspermidine; N1-Acetylspermine

Pathways
Arginine and proline metabolism (map00330); putrescine biosynthesis via agmatine pathway

Gene Ontology
Biological process: agmatine biosynthetic process; small molecule metabolic process; polyamine metabolic process; spermidine biosynthetic process; putrescine biosynthetic process from arginine
Cellular component: mitochondrion
Function: agmatinase activity; cation binding; metal ion binding; binding; catalytic activity; hydrolase activity; hydrolase activity, acting on carbon-nitrogen (but not peptide) bonds; ion binding; hydrolase activity, acting on carbon-nitrogen (but not peptide) bonds, in linear amidines
Molecular function: agmatinase activity; metal ion binding
Process: metabolic process; polyamine metabolic process; cellular metabolic process; polyamine biosynthetic process; cellular amino acid and derivative metabolic process; cellular amino acid derivative metabolic process; cellular biogenic amine metabolic process

References
PMID 14702039, PMID 15489334, PMID 16710414, PMID 11804860